CGP 55845A
Homo sapiens, Comparative Toxicogenomics Database, MeSH C085075

Interactions in context:
- Calcium promotes the reaction [CGP 55845A inhibits the reaction [gamma-Aminobutyric Acid binds to and results in increased activity of [GABBR1 protein binds to GABBR2 protein]]] (PMID 15627515)
- CGP 55845A binds to and results in decreased activity of [GABBR1 protein binds to GABBR2 protein] (PMID 15627515)
- CGP 55845A inhibits the reaction [gamma-Aminobutyric Acid binds to and results in increased activity of [GABBR1 protein binds to GABBR2 protein]] (PMID 15627515)
